# MLH1+PMS1
Organism: Homo sapiens
Identifier: complex of P40692_P54277

Regulation collected from pathway and interaction resources:
Binding partners, no direction known: MSH2+MSH6 [SPIKE; PMID 11809883]

Intercellular roles and location: intracellular